Drug: Valomaciclovir stearate (USAN)
KEGG drug D06275

Properties
  Formula: C33H58N6O5
  Exact mass: 618.4469
  Mol weight: 618.8508

Efficacy
  Antiviral, DNA polymerase inhibitor

Comment
  Acyclovir type
  Treatment of herpes zoster
  Chemical group:

Cross-references
  CAS:
  195156-77-5
  PubChem:
  ChEMBL:
  LigandBox:
